RHEA:70323: 2,3-dioxo-L-gulonate = 2-carboxy-L-lyxonolactone

Left side:
- 2,3-dioxo-L-gulonate [2,3-diketogulonate]: CHEBI:57441; formula C6H7O7, charge -1; SMILES O=C([O-])C(=O)C(=O)[C@H](O)[C@@H](O)CO
Right side:
- 2-carboxy-L-lyxonolactone: CHEBI:189412; formula C6H7O7, charge -1; SMILES O=C([O-])C1(O)C(=O)O[C@@H](CO)[C@H]1O
Reaction SMILES (left to right): O=C([O-])C(=O)C(=O)[C@H](O)[C@@H](O)CO>>O=C([O-])C1(O)C(=O)O[C@@H](CO)[C@H]1O
Status: approved, chemically balanced.
Cross-references: MetaCyc RXN-12870

Enzymes curated in Swiss-Prot (1 proteins, 1 organisms):
- Cupriavidus necator (strain ATCC 17699 / DSM 428 / KCTC 22496 / NCIMB 10442 / H16 / Stanier 337) (Ralstonia eutropha): dkgM, 2,3-diketo-L-gulonate mutase (Q0K1W7; physiological direction left-to-right; experimental; PMID:31917558)

Literature: PMID:31917558
